A KEGG ortholog group

Reactions catalysed
Naringenin + [Reduced NADPH---hemoprotein reductase] + Oxygen <=> Eriodictyol + [Oxidized NADPH---hemoprotein reductase] + H2O (R02442)
Dihydrokaempferol + [Reduced NADPH---hemoprotein reductase] + Oxygen <=> Taxifolin + [Oxidized NADPH---hemoprotein reductase] + H2O (R03124)
Taxifolin + [Reduced NADPH---hemoprotein reductase] + Oxygen <=> Dihydromyricetin + [Oxidized NADPH---hemoprotein reductase] + H2O (R03639)
Eriodictyol + [Reduced NADPH---hemoprotein reductase] + Oxygen <=> Pentahydroxyflavanone + [Oxidized NADPH---hemoprotein reductase] + H2O (R04902)
Apigenin + [Reduced NADPH---hemoprotein reductase] + Oxygen <=> Luteolin + [Oxidized NADPH---hemoprotein reductase] + H2O (R06537)
Kaempferol + [Reduced NADPH---hemoprotein reductase] + Oxygen <=> Quercetin + [Oxidized NADPH---hemoprotein reductase] + H2O (R06538)
Quercetin + [Reduced NADPH---hemoprotein reductase] + Oxygen <=> Myricetin + [Oxidized NADPH---hemoprotein reductase] + H2O (R10258)
Luteolin + [Reduced NADPH---hemoprotein reductase] + Oxygen <=> Tricetin + [Oxidized NADPH---hemoprotein reductase] + H2O (R10260)

Pathways
Flavonoid biosynthesis (map00941)
Flavone and flavonol biosynthesis (map00944)
Biosynthesis of secondary metabolites (map01110)

Functional classification
KEGG Orthology (KO) > Brite Hierarchies > Protein families: metabolism > Cytochrome P450
Enzymes > 1. Oxidoreductases > 1.14  Acting on paired donors, with incorporation or reduction of molecular oxygen > 1.14.14  With reduced flavin or flavoprotein as one donor, and incorporation of one atom of oxygen into the other donor > 1.14.14.81  flavanoid 3',5'-hydroxylase
Cytochrome P450 > Cytochrome P450, plant type > CYP75 family

The ortholog described above: flavonoid 3',5'-hydroxylase
KEGG ortholog K13083
Symbol: CYP75A
EC: 1.14.14.81

Genes in model organisms
Oryza sativa japonica (Japanese rice): 4332919

Cross-references
GO: 0033772

References
Toguri T et al. Activation of anthocyanin synthesis genes by white light in eggplant hypocotyl tissues, and identification of an inducible P-450 cDNA. Plant Mol Biol 23:933-46 (1993) PMID:8260632
Shimada Y et al. Expression of chimeric P450 genes encoding flavonoid-3', 5'-hydroxylase in transgenic tobacco and petunia plants(1). FEBS Lett 461:241-5 (1999) PMID:10567704 [CYP75A7]
